MNXR103651: RE2319

Reaction: H(+) (MNXM1) + glutathione (MNXM490899) + Estrone-2,3-quinone (MNXM737717) = 2-hydroxyestrone-4-s-glutathione (MNXM35159)
Mass and charge balanced.
Compounds:
- H(+) (MNXM1; mnx:PROTON), H, charge 1, SMILES [H+]
- glutathione (MNXM490899; chebi:57925), C10H16N3O6S, charge -1, SMILES [NH3+][C@@H](CCC(=O)N[C@@H](CS)C(=O)NCC(=O)[O-])C(=O)[O-]
- Estrone-2,3-quinone (MNXM737717; biggM:CE5252), C18H20O3, charge 0, SMILES C[C@]12CCC3C4=CC(=O)C(=O)C=C4CCC3C1CCC2=O
- 2-hydroxyestrone-4-s-glutathione (MNXM35159; chebi:185105), C28H37N3O9S, charge 0, SMILES C[C@]12CCC3C4=C(CCC3C1CCC2=O)C(SC[C@@H](NC(=O)CC[C@@H](N)C(=O)O)C(=O)NCC(=O)O)=C(O)C(O)=C4

The same reaction in each source database:
- BiGG RE2319C (RE2319): 2-hydroxyestrone-4-S-glutathione = Reduced glutathione + Estrone-2,3-quinone
- BiGG RE2319M (RE2319): 2-hydroxyestrone-4-S-glutathione = Reduced glutathione + Estrone-2,3-quinone
- BiGG RE2319R (RE2319): 2-hydroxyestrone-4-S-glutathione = Reduced glutathione + Estrone-2,3-quinone
- BiGG RE2319X (RE2319): 2-hydroxyestrone-4-S-glutathione = Estrone-2,3-quinone + Reduced glutathione
- VMH RE2319C: Reduced glutathione + estrone-2,3-quinone => 2-hydroxyestrone-4-S-glutathione
- VMH RE2319M: Reduced glutathione + estrone-2,3-quinone => 2-hydroxyestrone-4-S-glutathione
- VMH RE2319R: Reduced glutathione + estrone-2,3-quinone => 2-hydroxyestrone-4-S-glutathione
- VMH RE2319X: Reduced glutathione + estrone-2,3-quinone => 2-hydroxyestrone-4-S-glutathione
